# Ganglioside GQ1b(d20:1(4E))

SwissLipids class SLM:000758574.
Synonyms: N-acetyl-alpha-neuraminosyl-(2->8)-N-acetyl-alpha-neuraminosyl-(2->3)-beta-D-galactosyl-(1->3)-N-acetyl-beta-D-galactosaminyl-(1->4)-[N-acetyl-alpha-neuraminosyl-(2->8)-N-acetyl-alpha-neuraminosyl-(2->3)]-beta-D-galactosyl-(1->4)-beta-D-glucosyl-(1<->1')-ceramide(d20:1(4E))(5-)
Parent class: Ganglioside GQ1b
Formula: C91H147N6O55R
SMILES: [C@@]1(O[C@H]2[C@H]([C@H](O[C@H]([C@@H]2O)O[C@@H]3[C@H](O[C@@H](OC[C@@H]([C@@H](/C=C/CCCCCCCCCCCCCCC)O)NC(=O)*)[C@@H]([C@H]3O)O)CO)CO)O[C@H]4[C@@H]([C@H]([C@@H](O)[C@H](O4)CO)O[C@H]5[C@@H]([C@@H](O[C@]6(O[C@]([C@@H]([C@H](C6)O)NC(C)=O)([C@@H]([C@H](O[C@]7(O[C@]([C@@H]([C@H](C7)O)NC(C)=O)([C@@H]([C@@H](CO)O)O)[H])C(=O)[O-])CO)O)[H])C([O-])=O)[C@H]([C@H](O5)CO)O)O)NC(C)=O)(O[C@]([C@H](NC(=O)C)[C@H](C1)O)([C@@H]([C@H](O[C@]8(O[C@]([C@@H]([C@H](C8)O)NC(C)=O)([C@@H]([C@@H](CO)O)O)[H])C([O-])=O)CO)O)[H])C([O-])=O
ChEBI: CHEBI:141710
Lipid structures in the class: 85